Reaction catalysed:
- diphosphate + H2O + H(+)(in) = 2 phosphate + 2 H(+)(out)
Rhea reactions: diphosphate + H2O + H(+)(in) = 2 phosphate + 2 H(+)(out) (RHEA:13973)
Cofactors recorded on its proteins: Mg(2+) (30)

Swiss-Prot proteins (35 in 31 organisms):
- Agrobacterium fabrum (strain C58 / ATCC 33970) (Agrobacterium tumefaciens (strain C58)): hppA (Q8UG67)
- Allochromatium vinosum (Chromatium vinosum): hppA (Q8VNU8)
- Anaplasma marginale: hppA (Q8VRZ1)
- Arabidopsis thaliana (Mouse-ear cress): AVP1 (P31414), AVPL1 (Q56ZN6), AVPL2 (Q9FWR2)
- Bradyrhizobium diazoefficiens (strain JCM 10833 / BCRC 13528 / IAM 13628 / NBRC 14792 / USDA 110): hppA (Q89K83)
- Brucella anthropi (strain ATCC 49188 / DSM 6882 / CCUG 24695 / JCM 21032 / LMG 3331 / NBRC 15819 / NCTC 12168 / Alc 37) (Ochrobactrum anthropi): hppA (Q8VRZ2)
- Brucella melitensis biotype 1 (strain ATCC 23456 / CCUG 17765 / NCTC 10094 / 16M): hppA (Q8YGH4)
- Brucella suis biovar 1 (strain 1330): hppA (Q8G1E6)
- Caldanaerobacter subterraneus subsp. tengcongensis (strain DSM 15242 / JCM 11007 / NBRC 100824 / MB4) (Thermoanaerobacter tengcongensis): hppA (Q8RCX1)
- Carboxydothermus hydrogenoformans (strain ATCC BAA-161 / DSM 6008 / Z-2901): hppA (Q3AFC6)
- Caulobacter vibrioides (strain ATCC 19089 / CIP 103742 / CB 15) (Caulobacter crescentus): hppA (Q9A8J0)
- Chlorobaculum tepidum (strain ATCC 49652 / DSM 12025 / NBRC 103806 / TLS) (Chlorobium tepidum): hppA (Q8KDT8)
- Chloroflexus aurantiacus (strain ATCC 29366 / DSM 635 / J-10-fl): hppA (Q8VNW3)
- Hordeum vulgare (Barley): Q06572
- Mesorhizobium japonicum (strain LMG 29417 / CECT 9101 / MAFF 303099) (Mesorhizobium loti (strain MAFF 303099)): hppA (Q983A3)
- Methanosarcina acetivorans (strain ATCC 35395 / DSM 2834 / JCM 12185 / C2A): hppA2 (Q8TJA8)
- Methanosarcina mazei (strain ATCC BAA-159 / DSM 3647 / Goe1 / Go1 / JCM 11833 / OCM 88) (Methanosarcina frisia): hppA2 (Q8PYZ7)
- Moorella thermoacetica (strain ATCC 39073 / JCM 9320): hppA2 (Q2RLE0)
- Mycoplana dimorpha: hppA1 (Q93AR8), hppA2 (Q93AR9)
- Nitrosomonas europaea (strain ATCC 19718 / CIP 103999 / KCTC 2705 / NBRC 14298): hppA (Q82TF3)
- Pyrobaculum aerophilum (strain ATCC 51768 / DSM 7523 / JCM 9630 / CIP 104966 / NBRC 100827 / IM2): hppA (Q8ZWI8)
- Rhizobium leguminosarum bv. trifolii: hppA1 (Q93AS0), hppA2 (Q93AS1)
- Rhizobium meliloti (strain 1021) (Ensifer meliloti) (Sinorhizobium meliloti): hppA (Q8VRZ3)
- Rhodopseudomonas palustris: hppA (Q8KY01)
- Rhodopseudomonas palustris (strain ATCC BAA-98 / CGA009): hppA (P60363)
- Rhodospirillum rubrum (strain ATCC 11170 / ATH 1.1.1 / DSM 467 / LMG 4362 / NCIMB 8255 / S1): hppA (O68460)
- Streptomyces avermitilis (strain ATCC 31267 / DSM 46492 / JCM 5070 / NBRC 14893 / NCIMB 12804 / NRRL 8165 / MA-4680): hppA (Q82EJ8)
- Streptomyces coelicolor (strain ATCC BAA-471 / A3(2) / M145): hppA (Q9X913)
- Vigna radiata var. radiata (Mung bean) (Phaseolus aureus): P21616
- Xanthomonas campestris pv. campestris (strain ATCC 33913 / DSM 3586 / NCPPB 528 / LMG 568 / P 25): hppA (Q8P5M6)
- Xanthomonas citri pv. citri (strain 306): hppA (Q8PH20)

This is EC 7.1.3.1, H(+)-exporting diphosphatase.
Other names: H(+)-PPase; hydrogen-translocating pyrophosphatase; proton-pumping diphosphatase; proton-pumping pyrophosphatase; vacuolar H(+)-pyrophosphatase
Class: Translocases (EC 7.-.-.-) > Catalysing the translocation of hydrons (EC 7.1.-.-) > Hydron translocation linked to the hydrolysis of diphosphate (EC 7.1.3.-)
Comments:
- This enzyme, found in plants and fungi, couples the energy from diphosphate hydrolysis to active proton translocation across the tonoplast into the vacuole.
- The enzyme acts cooperatively with cytosolic soluble diphosphatases to regulate the cytosolic diphosphate level.
